Curated chemical-gene interactions, Comparative Toxicogenomics Database
Organism: Mammalia

The compound affects the expression of:
- CYP19A1 (PMID 16019206)

Interactions in context:
- CYP19A1 protein affects the chemical synthesis of the compound (PMID 16019206)

Compound: Estrogens (MeSH D004967)
